Postulated routes for the biosynthesis of anandamide and other NAEs: (A) A calcium-dependent transacylase (CDTA) converts phospholipid precursors to N-acyl phosphatidylethanolamine (NAPE)
Enzymatic Pathways That Regulate Endocannabinoid Signaling in the Nervous System. Kay Ahn, et al. Chem Rev. ;108(5):1687-1707. PMC3150828, F10

Postulated routes for the biosynthesis of anandamide and other NAEs: (A) A calcium-dependent transacylase (CDTA) converts phospholipid precursors to N-acyl phosphatidylethanolamine (NAPE). (B) Phospholipase D (PLD) then hydrolyzes NAPEs to produce NAEs. (C–E) An alternative PLD-independent pathway in which the sn-1 and sn-2 O-acyl chains of NAPEs are hydrolyzed to generate the intermediates lyso-NAPE (C) and glycerophospho (GP)-NAE (D), respectively. Subsequent cleavage of the phosphodiester bonds of lyso-NAPE and GP-NAE would then yield NAEs (E). (F, G) A third pathway for the conversion of NAPEs to NAEs involves a phospholipase C-dependent conversion of NAPEs to phospho-NAEs (F) followed by the hydrolysis of phospho-NAEs to NAEs by phosphatase-mediated hydrolysis (G).
